A compound

## Properties
* Formula: C7H3I2NO
* Exact mass: 370.8304
* Mol weight: 370.91

## Classification
* Pesticides > Pesticides > Herbicides > Nitrile herbicides

The compound described above: Ioxynil
KEGG compound C18546

## Cross-references
* CAS: 1689-83-4
* PubChem: 124489220
